Causal activity model. Organism: Danio rerio.

1. activity of alpl [mutant phenotype: PMID 32770041]
   is causally upstream of or within biomineral tissue development [mutant phenotype: PMID 32770041]
2. activity of alpl [mutant phenotype: PMID 32770041]
   is causally upstream of or within bone mineralization [mutant phenotype: PMID 32770041]
Other statements:
- alpl
- biomineral tissue development
- bone mineralization
- molecular_function

Gene products: alpl

Model: bone mineralization enabled by alpl (D. rerio)